MNXR167221: reaction in the MetaNetX namespace

Reaction: 2 Fe(II)-[cytochrome b5] + (8Z,11Z,14Z)-eicosatrienoyl-CoA + O2 = 2 Fe(III)-[cytochrome b5] + (8Z,11Z,14Z,17Z)-eicosatetraenoyl-CoA + 2 H2O
Not balanced or not checked.
Compounds:
- Fe(II)-[cytochrome b5] (MNXM1090125; rheaG:10438)
- (8Z,11Z,14Z)-eicosatrienoyl-CoA (MNXM1104037; chebi:74264), C41H64N7O17P3S, charge -4, SMILES CCCCC/C=C\C/C=C\C/C=C\CCCCCCC(=O)SCCNC(=O)CCNC(=O)[C@H](O)C(C)(C)COP(=O)([O-])OP(=O)([O-])OC[C@H]1O[C@@H](N2C=NC3=C2N=CN=C3N)[C@H](O)[C@@H]1OP(=O)([O-])[O-]
- O2 (MNXM735438; chebi:15379), O2, charge 0, SMILES O=O
- Fe(III)-[cytochrome b5] (MNXM1090126; rheaG:10439)
- (8Z,11Z,14Z,17Z)-eicosatetraenoyl-CoA (MNXM1104574; chebi:74265), C41H62N7O17P3S, charge -4, SMILES CC/C=C\C/C=C\C/C=C\C/C=C\CCCCCCC(=O)SCCNC(=O)CCNC(=O)[C@H](O)C(C)(C)COP(=O)([O-])OP(=O)([O-])OC[C@H]1O[C@@H](N2C=NC3=C2N=CN=C3N)[C@H](O)[C@@H]1OP(=O)([O-])[O-]
- H2O (WATER; mnx:WATER), H2O, charge 0, SMILES [H]O[H]

The same reaction in each source database:
- Rhea 36883: (8Z,11Z,14Z)-eicosatrienoyl-CoA + 2 Fe(II)-[cytochrome b5] + O2 + 2 H(+) = (8Z,11Z,14Z,17Z)-eicosatetraenoyl-CoA + 2 Fe(III)-[cytochrome b5] + 2 H2O
